Relations of Homo sapiens GLB1L3 in Comparative Toxicogenomics Database, through Pathway Commons
Gene-to-gene relations here were derived automatically, often by joining two papers through a shared chemical. They need not mean that one gene acts on the other.

GLB1L3 has its expression controlled by NOG [PMID 27188386].
GLB1L3 is affected by Lactic Acid [PMID 30851411]; Silver [PMID 26551752]; belinostat [PMID 26272509, 27188386]; benzo[a]pyrene [PMID 27901495]; bis(2-ethylhexyl) phthalate [PMID 31163220]; dioxygen [PMID 24236059]; dorsomorphin [PMID 27188386]; entinostat [PMID 26272509, 27188386]; fonofos [PMID 22847954]; niclosamide [PMID 36318118]; parathion [PMID 22847954]; terbufos [PMID 22847954]; trichostatin A [PMID 24935251]; valproic acid [PMID 24383497, 24935251, 26272509, 27188386].